CYP86A2, cytochrome P450 86A2 (Arabidopsis thaliana)
====================================================

Lipid-related gene in the LIPID MAPS Proteome Database (LMP010081). Gene ID 828019. UniProt O23066.

Synonyms: ABERRANT INDUCTION OF TYPE THREE 1; ATT1; A_IG005I10.21; A_IG005I10_21; CYP86A2; cytochrome P450; F5I10.21; F5I10_21; family 86; polypeptide 2; subfamily A
Alternate names: cytochrome P450 86A2
EC Number: 1.14.14.1
Summary: Encodes a member of the CYP86A subfamily of cytochrome p450 genes. Expressed at moderate levels in flowers, leaves, roots and stems.
Catalytic Activity: RH + reduced flavoprotein + O(2) = ROH + oxidized flavoprotein + H(2)O.
Cofactor: Name=heme; Xref=ChEBI:CHEBI:30413; Evidence={ECO:0000250};
Disruption Phenotype: No visible phenotype under normal growth conditions, but mutant plants have reduced content of cutin, loose cuticle membrane ultrastructure, show increased permeability to water vapor and display enhanced disease severity to a virulent strain of the bacterial pathogen P.syringae. {ECO:0000269 PubMed:15241470}.
Function: Catalyzes the omega-hydroxylation of various fatty acids (FA). Acts on saturated and unsaturated fatty acids with chain lengths from C12 to C18. Plays a major role in the biosynthesis of extracellular lipids. Involved in the biosynthesis of hydroxylated fatty acids required for cutin biosynthesis, cuticle development and repression of bacterial type III gene expression. {ECO:0000269 PubMed:15241470, ECO:0000269 PubMed:15709153, ECO:0000269 PubMed:17427946}.
Induction: By abscisic acid (ABA), auxin, wounding and drought, and in etiolated and dark-adapted seedlings. {ECO:0000269 PubMed:15709153, ECO:0000269 PubMed:19704826}.
Similarity: Belongs to the cytochrome P450 family. {ECO:0000305}.
Subcellular Location: Membrane {ECO:0000305}; Single-pass membrane protein {ECO:0000305}.
Tissue Specificity: Expressed in leaves, stems, flowers and siliques. Expressed at low levels in roots. Expressed in guard cells of cotyledons and leaves. {ECO:0000269 PubMed:15709153, ECO:0000269 PubMed:19704826}.
KEGG pathways: Cutin, suberine and wax biosynthesis; Metabolic pathways
GO function: alkane 1-monooxygenase activity (IDA); aromatase activity (IEA); heme binding (IEA); iron ion binding (IEA)
GO process: defense response (IEA); fatty acid metabolic process (IDA)
GO component: integral component of membrane (IEA)
Domains: Cytochrome P450; Cytochrome P450, E-class, group I; Cytochrome P450, conserved site